MNXR186334: reaction in the MetaNetX namespace

Reaction: phosphoenolpyruvate + a beta-Gal-(1->3)-alpha-Gal-(1->2)-[alpha-(1->6)-oligomannan] = a 4,6-CH3(COO-)C-beta-Gal-(1->3)-alpha-Gal-(1->2)-[alpha-(1->6)-oligomannan] + phosphate
Mass and charge balanced.
Compounds:
- phosphoenolpyruvate (MNXM73; chebi:58702), C3H2O6P, charge -3, SMILES C=C(OP(=O)([O-])[O-])C(=O)[O-]
- a beta-Gal-(1->3)-alpha-Gal-(1->2)-[alpha-(1->6)-oligomannan] (MNXM744000; metacycM:Pombe-galactomannans), C42H70O36*2, charge 0, SMILES [*]OC[C@H]1O[C@H](OC[C@H]2OC(OC[C@H]3O[C@H](OC[C@H]4O[C@H](OC[C@H]5O[C@H](O[*])[C@@H](O)[C@@H](O)[C@@H]5O)[C@@H](O)[C@@H](O)[C@@H]4O)[C@@H](O[C@H]4O[C@H](CO)[C@H](O)[C@H](O[C@@H]5O[C@H](CO)[C@H](O)[C@H](O)[C@H]5O)[C@H]4O)[C@@H](O)[C@@H]3O)[C@@H](O)[C@@H](O)[C@@H]2O)[C@@H](O)[C@@H](O)[C@@H]1O
- a 4,6-CH3(COO-)C-beta-Gal-(1->3)-alpha-Gal-(1->2)-[alpha-(1->6)-oligomannan] (MNXM744001; metacycM:Pombe-pyruvoyl-galactomannans), C45H71O38*2, charge -1, SMILES [*]OC[C@H]1O[C@H](OC[C@H]2O[C@H](OC[C@H]3O[C@H](OC[C@H]4O[C@H](OC[C@H]5O[C@H](O[*])[C@@H](O)[C@@H](O)[C@@H]5O)[C@@H](O)[C@@H](O)[C@@H]4O)[C@@H](O[C@H]4O[C@H](CO)[C@H](O)[C@H](O[C@@H]5O[C@@H]6CO[C@@](C)(C(=O)[O-])O[C@@H]6[C@H](O)[C@H]5O)[C@H]4O)[C@@H](O)[C@@H]3O)[C@@H](O)[C@@H](O)[C@@H]2O)[C@@H](O)[C@@H](O)[C@@H]1O
- phosphate (MNXM9; chebi:43474), HO4P, charge -2, SMILES [H]OP(=O)([O-])[O-]
EC numbers: 2.5.1.M20

The same reaction in each source database:
- MetaCyc RXN-19356: phosphoenolpyruvate + a beta-Gal-(1->3)-alpha-Gal-(1->2)-[alpha-(1->6)-oligomannan] => a 4,6-CH3(COO-)C-beta-Gal-(1->3)-alpha-Gal-(1->2)-[alpha-(1->6)-oligomannan] + phosphate
- ModelSEED rxn45497: Phosphoenolpyruvate + Pombe-galactomannans = Phosphate + Pombe-pyruvoyl-galactomannans
